TRNA-queuosine biosynthesis in Chlorobaculum parvum (strain DSM 263 / NCIMB 8327) (Chlorobium vibrioforme subsp. thiosulfatophilum)

Class: tRNA modification

Member: S-adenosylmethionine:tRNA ribosyltransferase-isomerase, gene queA (Cpar_1439), UniProt B3QPI5, EC 2.4.99.17
  7-aminomethyl-7-carbaguanosine(34) in tRNA + S-adenosyl-L-methionine = epoxyqueuosine(34) in tRNA + adenine + L-methionine + 2 H(+) [RHEA:32155]
  Location: Cytoplasm
  Evidence for the pathway: by sequence model
Member: NADPH-dependent 7-cyano-7-deazaguanine reductase, gene queF (Cpar_0550), UniProt B3QM19, EC 1.7.1.13
  7-aminomethyl-7-carbaguanine + 2 NADP(+) = 7-cyano-7-carbaguanine + 2 NADPH + 3 H(+) [RHEA:13409]
  Location: Cytoplasm
  Function: Catalyzes the NADPH-dependent reduction of 7-cyano-7-deazaguanine (preQ0) to 7-aminomethyl-7-deazaguanine (preQ1).
  Evidence for the pathway: by sequence model
